MNXR122175: geraniol 8-hydroxylase

Reaction: (6E)-8-hydroxygeraniol + an oxidized flavin + H2O = a reduced flavin + O2 + (2E)-geraniol
Not balanced or not checked.
Compounds:
- (6E)-8-hydroxygeraniol (MNXM1107746; chebi:64235), C10H18O2, charge 0, SMILES C/C(=C\CC/C(C)=C/CO)CO
- an oxidized flavin (MNXM729100; chebi:60531), C12H8N4O2*, charge -1, SMILES [*]N1C2=CC(C)=C(C)C=C2N=C2C(=O)[N-]C(=O)N=C21
- H2O (WATER; mnx:WATER), H2O, charge 0, SMILES [H]O[H]
- a reduced flavin (MNXM728238; chebi:62787), C12H11N4O2*, charge 0, SMILES [*]N1C2=CC(C)=C(C)C=C2NC2=C1NC(=O)NC2=O
- O2 (MNXM735438; chebi:15379), O2, charge 0, SMILES O=O
- (2E)-geraniol (MNXM740315; chebi:17447), C10H18O, charge 0, SMILES CC(C)=CCC/C(C)=C/CO
EC numbers: 1.14.14.83 (geraniol 8-hydroxylase)

The same reaction in each source database:
- MetaCyc RXN-8197: geraniol + dioxygen + a reduced [NADPH-hemoprotein reductase] => (6E)-8-hydroxygeraniol + an oxidized [NADPH-hemoprotein reductase] + H2O
